RPO31 (SGD:S000005642)
GO-CAM causal activity model. Organism: Saccharomyces cerevisiae S288C.

Annotated activities:
- RPO31 acts in tRNA transcription by RNA polymerase III [direct assay: PMID 3905793]
- RPO31 has zinc ion binding [automatically integrated combinatorial: PMID 30358795]
Other statements:
- RPO31 (contributes to DNA-directed RNA polymerase activity) [direct assay: PMID 3905793]
- RPO31 (part of RNA polymerase III complex) [direct assay: PMID 10611227]